An enzyme

Reaction
CO + a quinone + H2O = CO2 + a quinol

Reactions in KEGG
CO + Quinone + H2O <=> CO2 + Hydroquinone (R11168)

Substrates
CO; quinone; H2O

Products
CO2; quinol

Name of this enzyme: aerobic carbon monoxide dehydrogenase
EC 1.2.5.3
Class: Oxidoreductases > Acting on the aldehyde or oxo group of donors > With a quinone or similar compound as acceptor
Systematic name: carbon-monoxide,water:quinone oxidoreductase
Also called: MoCu-CODH; coxSML (gene names); molybdoenzyme carbon monoxide dehydrogenase

Comment
This enzyme, found in carboxydotrophic bacteria, catalyses the oxidation of CO to CO2 under aerobic conditions. The enzyme contains a binuclear Mo-Cu cluster in which the copper is ligated to a molybdopterin center via a sulfur bridge. The enzyme also contains two [2Fe-2S] clusters and FAD, and belongs to the xanthine oxidoreductase family. The CO2 that is produced is assimilated by the Calvin-Benson-Basham cycle, while the electrons are transferred to a quinone via the FAD site, and continue through the electron transfer chain to a dioxygen terminal acceptor [5]. cf. EC 1.2.7.4, anaerobic carbon monoxide dehydrogenase.

Orthologs
aerobic carbon-monoxide dehydrogenase small subunit (coxS, K03518)
aerobic carbon-monoxide dehydrogenase medium subunit (coxM, cutM, K03519)
aerobic carbon-monoxide dehydrogenase large subunit (coxL, cutL, K03520)

History
EC 1.2.5.3 created 2016

References
Gremer L et al. Binding of flavin adenine dinucleotide to molybdenum-containing carbon monoxide dehydrogenase from Oligotropha carboxidovorans. Structural and functional analysis of a carbon monoxide dehydrogenase species in which the native flavoprotein has been replaced by its recombinant counterpart produced in Escherichia coli. J Biol Chem 275:1864-72 (2000) PMID:10636886
Dobbek H et al. Catalysis at a dinuclear [CuSMo(==O)OH] cluster in a CO dehydrogenase resolved at 1.1-A resolution. Proc Natl Acad Sci U S A 99:15971-6 (2002) PMID:12475995
Gnida M et al. A novel binuclear [CuSMo] cluster at the active site of carbon monoxide dehydrogenase: characterization by X-ray absorption spectroscopy. Biochemistry 42:222-30 (2003) PMID:12515558
Resch M et al. Structural and functional reconstruction in situ of the [CuSMoO2] active site of  carbon monoxide dehydrogenase from the carbon monoxide oxidizing eubacterium Oligotropha carboxidovorans. J Biol Inorg Chem 10:518-28 (2005) PMID:16091936
Wilcoxen J et al. Reaction of the molybdenum- and copper-containing carbon monoxide dehydrogenase from Oligotropha carboxydovorans with quinones. Biochemistry 50:1910-6 (2011) PMID:21275368
Pelzmann AM et al. Insights into the posttranslational assembly of the Mo-, S- and Cu-containing cluster in the active site of CO dehydrogenase of Oligotropha carboxidovorans. J Biol Inorg Chem 19:1399-414 (2014) PMID:25377894
Hille R et al. The aerobic CO dehydrogenase from Oligotropha carboxidovorans. J Biol Inorg Chem 20:243-51 (2015) PMID:25156151
